Regulated operon: ytxC
Organism: Bacillus subtilis 168
Source: DBTBS 4.1

Genes
Genes Synonyms Direction Genome position Function COG ID
ytxC
- 2961586..2962431

 

Operon evidence: Genome analysis
Reference: Eichenberger P, et al. (2003), Wipat A, et al. (1996)

Promoters

Binding factor Regulation Location Absolute position Binding seq.(cis-element) Experimental evidence
SigE Promoter -39:+8 2962447..2962493 TTACGTCTATTTTAAAAACATCCCCCATATACTTGTAACAGATGCCG Eichenberger P, et al. (2003): AR, 5'-RACE-PCR

Terminator

Terminator sequence Absolute position Position from stop codon Free energy [kcal/mol] Downstream of
TTCAACCTCGTCCCTTTCATAGGGGGCGGGGTTTTTATATGCAAAA
     >>>>>>>>>>      <<<<<<<<<<
2961219..2961244
342..367
-19.3
ytxC
